Organisms with evidence: Lupinus luteus, Oryza sativa, Plantago major, Solanum lycopersicum, Arabidopsis thaliana
Source: PlantCyc 17.0

Reaction steps:
1. ATP + L-methionine + H2O => S-adenosyl-L-methionine + phosphate + pyrophosphate (EC 2.5.1.6)
   enzyme: S-adenosyl-L-methionine synthetase [Oryza], encoded by pOS-SAMS2; evidence: PMID 9375784. Note: A cDNA clone was isolated from rice seedling. Total RNAs isolated from leaves, stems and roots of light grown 2 week old rice seedlings and probed with 32P labelled OSSAMS2 fragment. The OSSAMS2 gene was expressed in all parts of the seedling except green leaves.
   enzyme: S-adenosylmethionine synthetase [Catharanthus roseus], encoded by SAMS1; activated by ammonium, K+; inhibited by ADP, S-adenosyl-L-methionine, CTP, triphosphate, L-ethionine, GTP, phosphate, pyrophosphate; evidence: PMID 9037140. Note: SAM synthetase is encoded by a small gene family of three members in C. roseus. The three genes are differentially expressed in seedlings, and in cell cultures treated with salt stress, nutrient stress and fungal elicitor. The three isoenzymes however have similar properties such as subcellular location, protein size, Kms for substrates, optimum pH and temperature, dependence on cations, inhibition by end products and other metabolites.
   enzyme: methionine adenosyltransferase [Arabidopsis thaliana], gene not recorded; evidence: PMID 2535470. Note: The predicted protein from gene SAM-1 is highly similar to E.coli and yeast AdoMet synthetase. The expression pattern of SAM-1 in Arabidopsis correlates well with AdoMet synthetase activity. Study of AdoMet synthetase in barley and pea indicates a requirement for Mg2+ and a monovalent cation for enzyme activity. In plants, AdoMet synthetase is feedback inhibited by S-adenosylmethionine (SAM).
2. S-adenosyl-L-methionine => H+ + S-methyl-5'-thioadenosine + 1-aminocyclopropane-1-carboxylate (EC 4.4.1.14)
   enzyme: 1-aminocyclopropane-1-carboxylate synthase [Arabidopsis thaliana], encoded by ACS6 (AT4G11280), ACS5 (AT5G65800), ACS11 (AT4G08040), ACS7 (AT4G26200), ACS8 (AT4G37770), ACS9 (AT3G49700); evidence: PMID 12968022. Note: When recombinantly expressed in E. coli, this enzyme was shown to have ACS activity.
   enzyme: 1-aminocyclopropane-1-carboxylate synthase [Arabidopsis thaliana], encoded by AT2G22810; evidence: PMID 7642574. Note: ACC synthase is encoded by a gene family of at least 5 genes in Arabidopsis. The genes are differentially expressed during plant development or in response to environmental stimuli. The expression of ACS4 responds to IAA (a auxin). The ACC synthase activity of ACS4 was confirmed by heterologous expression of ACS4 in E.coli.
   enzyme: 1-aminocyclopropane-1-carboxylate synthase [Dianthus caryophyllus], encoded by ACS3; evidence: PMID 9952472. Note: The expression of ACC synthase was up-regulated by auxin, ethylene, LiCl, pollination, and senescence. ASC3 was prefrentially expressed in styles is a pollination-responsive gene. The inconsistencies in the level of ACS3 levels and ethylene in the floral tissues indicate that this ACC synthase 3 is under ethylene-indepedent regulation.
   enzyme: 1-aminocyclopropane-1-carboxylate synthase [Dianthus caryophyllus], encoded by ACS2; evidence: PMID 9952472. Note: The expression of ACC synthase was up-regulated by auxin, ethylene, LiCl, pollination, and senescence. ACS2 was only slightly upregulated as a response to pollination and senescnece. The pollination-induced expression of ACS2 in the styles was inhibited by NBD. This indicated that the ACS2 gene was transcriptionally regulated by ethylene.
   enzyme: 1-aminocyclopropane-1-carboxylate synthase [Arabidopsis thaliana], gene not recorded; evidence: PMID 1438312. Note: ACC synthase is encoded by a gene family of at least 5 genes in Arabidopsis. The genes are differentially expressed during plant development or in response to environmental stimuli. The ACS2 gene is the most highly expressed one among the five during normal plant development. Its expression is greatly induced by cycloheximide (CHX). The ACC synthase activity of ACS2 was confirmed by heterologous expression of ACS2 in E.coli.
3. S-methyl-5'-thioadenosine + H2O => 5-(methylsulfanyl)-D-ribose + adenine (EC 3.2.2.9, 3.2.2.16)
   enzyme: MTA nucleosidase [Lupinus luteus], gene not recorded; inhibited by adenosine 5'-carboxamide, (S)-9-(2,3-dihydroxypropyl)-adenine, adenine (competitive), decoyinine, sinefungin, 3-deazaadenine, EHNA; evidence: PMID 6783408. Note: This enzyme has been purified to homogeneity from lupin (Lupinus luteus) seeds [PMID 6783408]. It catalyzes the hydrolytic cleavage of 5'methylthioadenosine (MTA) with the formation of adenine and 5'-methylthioribose (MTR). Although the enzyme can catalyze 5'-methylthioinosine, its Vmax for MTA and its adenosyl counterparts is 50 times higher. Adenine is a potent competitive inhibitor (Ki = 11 μM), whereas MTR is a poor inhibitor (Ki = 1060 μM). 3-Deazaadenine and EHNA are also powerful inhibitors (Ki = 19 μM and 37 μM, respectively). As dithiothreitol and p-hydroxymercuribenzoate had no apparent effect on lupin MTA nucleosidase, it was speculated that sulfhydryl groups are not essential for this enzyme's activity.
4. ATP + 5-(methylsulfanyl)-D-ribose => H+ + ADP + S-methyl-5-thio-α-D-ribose 1-phosphate (EC 2.7.1.100)
   enzyme: MTR kinase [Oryza sativa], encoded by MTK1; evidence: PMID 15557090. Note: 5-Methylthioribose kinases catalyze the phosphorylation of the C-1 hydroxyl group of the ribose moiety of methylthioribose (MTR) to yield 5-methylthioribose-1-phosphate. The MTR kinase, MTK1 encoded by the rice MTK1 gene has been expressed in E.coli and purified for kinetic analysis. The specific activity of the purified enzyme was determined to be 19.4 nmol.min^-1.mg^-1 of enzyme; a factor much lower (3- to 30-fold less) than that found for bacterial MTR kinases. A plot of substrate versus velocity yielded a sigmoidal-shaped rather than a parabolic curve that suggested cooperative enzyme kinetics. The resulting K0.5 for MTR at ATP = 4 mM was estimated at 16.8 μM, while K0.5 for ATP at MTR = 100 μM was 184 μM. In vivo, regulation of rice MTK genes was linked to sulfur metabolism, where very high gene induction was noted in sulfur-deprived plants (while omission of iron or nitrogen from the nutrient solution resulted in slight down-regulation of those genes).
   enzyme: MTR kinase [Lupinus luteus], gene not recorded; inhibited by S-adenosyl-L-homocysteine, adenine, ADP, p-hydroxymercuribenzoate (irreversible), 4-(methylsulfanyl)-2-oxobutanoate. Note: This enzyme has been purified to homogeneity from lupin (Lupinus luteus) seeds. It catalyzes the ATP-dependent formation of 1-phospho-5-methylthioribose from 5-methylthioribose (MTR). The enzyme was shown to exhibit a strict requirement for divalent metal ions. Of the various metal tested, only Mg2+ and Mn2+ acted as cofactor. ADP, S-adenosylhomocysteine, adenine and α-keto-γ-methiolbutyrate led to a 66, 36, 25 and 10% inhibition of the reaction rate. %-isobutylthioribose, an analog of the natural phosphate acceptor, proved to be a substrate for the enzyme, and also acted as a potent competitive inhibitor (Ki = 1.4 μM). Moreover, lupin MTR kinase is completely and irreversibly inhibited by the antisulfhydryl reagent p-hydroxymercuribenzoate indicating that sulfhydryl groups are essential for this enzyme's activity. The subunit composition of the enzyme has not been elucidated.
   enzyme: S-methyl-5-thioribose kinase [Arabidopsis thaliana], encoded by AT1G49820
5. S-methyl-5-thio-α-D-ribose 1-phosphate <=> S-methyl-5-thio-D-ribulose 1-phosphate (EC 5.3.1.23)
   enzyme: 5-methylthioribose-1-phosphate isomerase [Arabidopsis thaliana], encoded by AT2G05830; evidence: PMID 21540433. Note: The MTI1 enzyme in Arabidopsis thaliana col participates in methioine recycling and salvage pathways. Like other enzymes that catalyze this isomerization reaction, MTI1 was originally predicted to be a eukaryotic translation initiation factor eIF-2B family protein. But, functional complementation of a yeast strain deficient in 5-methylthioribose-1-phosphate isomerase actvity demonstrates that MTI1 is capable of catalyzing this reaction (5.3.1.23).
6. S-methyl-5-thio-D-ribulose 1-phosphate => 5-(methylsulfanyl)-2,3-dioxopentyl 1-phosphate + H2O (EC 4.2.1.109)
   enzyme: 5-methylthioribulose-1-phosphate dehydratase [Arabidopsis thaliana], encoded by AT5G53850; evidence: PMID 21540433. Note: DEP1 is a multifunctional enzyme in Arabidopsis thaliana col. Based on functional complementation experiments, it appears to carry out three separate reactions that are catalyzed by a total of two or three individual proteins in other species. This is supported by sequence analyses that show that the N-terminal portion of the protein has similarity to known methylthioribulose-1-phosphate dehydratases (4.2.1.109) whereas the C-terminal portion of DPE1 resembles the enolase/phosphatases (5.3.2.5 / 3.1.3.87) identified in other species.
7. 5-(methylsulfanyl)-2,3-dioxopentyl 1-phosphate => H+ + 2-hydroxy-5-(methylsulfanyl)-3-oxopent-1-enyl 1-phosphate (EC 5.3.2.5)
   enzyme: 2,3-diketo-5-methylthio-1-phosphopentane enolase [Arabidopsis thaliana], encoded by AT5G53850; evidence: PMID 21540433. Note: DEP1 is a multifunctional enzyme in Arabidopsis thaliana col. Based on functional complementation experiments, it appears to carry out three separate reactions that are catalyzed by a total of two or three individual proteins in other species. This is supported by sequence analyses that show that the N-terminal portion of the protein has similarity to known methylthioribulose-1-phosphate dehydratases (4.2.1.109) whereas the C-terminal portion of DPE1 resembles the enolase/phosphatases (5.3.2.5 / 3.1.3.87) identified in other species.
8. 2-hydroxy-5-(methylsulfanyl)-3-oxopent-1-enyl 1-phosphate + H2O => 1,2-dihydroxy-5-(methylsulfanyl)pent-1-en-3-one + phosphate (EC 3.1.3.87)
   enzyme: 2-hydroxy-3-keto-5-methylthio-phosphopentene phosphatase [Arabidopsis thaliana], encoded by AT5G53850; evidence: PMID 21540433. Note: DEP1 is a multifunctional enzyme in Arabidopsis thaliana col. Based on functional complementation experiments, it appears to carry out three separate reactions that are catalyzed by a total of two or three individual proteins in other species. This is supported by sequence analyses that show that the N-terminal portion of the protein has similarity to known methylthioribulose-1-phosphate dehydratases (4.2.1.109) whereas the C-terminal portion of DPE1 resembles the enolase/phosphatases (5.3.2.5 / 3.1.3.87) identified in other species.
9. 1,2-dihydroxy-5-(methylsulfanyl)pent-1-en-3-one + dioxygen => H+ + 4-(methylsulfanyl)-2-oxobutanoate + formate (EC 1.13.11.54)
   enzyme: acireductone dioxygenase [iron(II)-requiring] [Oryza sativa], encoded by G-9728; evidence: PMID 16297065. Note: A rice gene with sequence similarities with the Klebsiella oxytoca gene ARD was isolated from a screen using deepwater rice plants. The gene product was heterologously expressed in E. coli where it was shown to encode an enzyme with acireductone dioxygenase activity. The E. coli-expressed holo-enzyme preferentially binds Fe2+ rather than Ni2+ indicating that the on-pathway (S-methyl-5-thio-α-D-ribose 1-phosphate degradation I) is favored to the off-pathway (3-methylthiopropanoate biosynthesis). It is worth mentioning, however, that in the presence of Ni2+ the enzyme does catalyze the 1,2-dihydroxy-5-(methylsulfanyl)pent-1-en-3-one + dioxygen => H+ + 3-(methylsulfanyl)propanoate + formate + carbon monoxide reaction [this was assessed using the model substrate 1,2-dihydroxy-3-ketopent-1-ene (DHKP) as the natural substrate is not synthetically available]. The ultrastructure of the protein has been studied by dynamic light scattering and indicates that holo-Fe(II)-ARD1 forms a stable trimeric complex with a radius ranging from 3.456 to 4.354 nm. The kinetic characteristics of the complex have been determined. The gene appears to be under regulation by ethylene in the youngest internode of deepwater rice.
10. L-glutamine + 4-(methylsulfanyl)-2-oxobutanoate <=> 2-oxoglutaramate + L-methionine (EC 2.6.1.117)
   enzyme: Aminotransferase ALD1, chloroplastic, encoded by ALD1 (AT2G13810.1)
   enzyme: Aromatic aminotransferase ISS1, encoded by AT1G80360
   enzyme: L-glutamine--4-(methylsulfanyl)-2-oxobutanoate aminotransferase, encoded by AT1G77670
11. 2-oxoglutaramate + H2O => 2-oxoglutarate + ammonium (EC 3.5.1.3, 3.5.1.111)
   no enzyme is linked to this step in the database

Genes (19): pOS-SAMS2, SAMS1, ACS6, ACS5, ACS11, AT2G22810, ACS7, ACS3, ACS8, ACS9, ACS2, MTK1, AT1G49820, AT2G05830, AT5G53850, G-9728, ALD1, AT1G80360, AT1G77670

The pathway described above is: L-methionine salvage cycle II (plants)

Identifier: PWY-7270
Pathway class: L-methionine Salvage
Sub-pathways: S-methyl-5-thio-α-D-ribose 1-phosphate degradation I; S-methyl-5'-thioadenosine degradation I; S-adenosyl-L-methionine biosynthesis
Linked pathways: S-adenosyl-L-methionine -> spermidine biosynthesis I -> spermine biosynthesis; 1-aminocyclopropane-1-carboxylate -> ethene biosynthesis I (plants)
Expected taxonomic range: Viridiplantae
References: PMID 19946895, 20345605, 3906034, 24837359, 7852397, 11371200

Summary:
The biosynthesis of several important metabolites involves the consumption of L-methionine through the utilization of S-adenosyl-L-methionine (SAM), in a reaction that releases S-methyl-5'-thioadenosine (MTA). These metabilites include polyamines (see spermine biosynthesis, spermidine biosynthesis I and aminopropylcadaverine biosynthesis), ethene (see ethylene biosynthesis I (plants)), and bacterial auto-inducers (see autoinducer AI-1 biosynthesis). S-methyl-5'-thioadenosine is a strong inhibitor of polyamine biosynthesis and transmethylation reactions, and its concentration is tightly regulated through the methionine salvage cycle, where MTA is recycled through a series of reactions back to L-methionine. The methionine salvage pathway, also called the Yang cycle, is present with some variations in all types of organisms [PMID 19946895] (Escherichia coli is a notorious exception). It has been partially characterized from a number of organisms, including bacteria [PMID 8227039, 7852397, 8694776, 9880484, 11371200], plants, yeast [PMID 3906034], protozoal parasites [PMID 8585735, 11443076] and rat [PMID 7007366, 7068632, 7852397]. The pathway was best studied in the Gram-negative bacterium Klebsiella pneumoniae. While most of the pathway is conserved among all organisms, several variants exist that differ in the initial steps of the pathway, between S-methyl-5'-thioadenosine (MTA) and 5-methylthioribulose 1-phosphate (MTRP). These variants, describing bacteria and plants, higher eukaryotes, and protozoa, are described by several pathways under S-methyl-5'-thioadenosine Degradation. This metabolic differences in the early steps of the methionine salvage pathway are being exploited for developing new drugs targeted against pathogenic microorganisms [PMID 2854458, 2153115, 1929327]. Several variants of the methionine salvage cycle are available in MetaCyc. The pathway shown here operates in plants and includes a reaction leading to ethene biosynthesis. About This Pathway The pathway shown here depicts the formation of MTA by the production of ethene, although MTA is also formed during the biosynthesis of other compounds, such polyamines (as described in L-methionine salvage cycle I (bacteria and plants)) and phytosiderophores (as described in 2'-deoxymugineic acid phytosiderophore biosynthesis). The pathway was discovered in plants by Baur and Yang while studying ethylene biosynthesis in apple fruit tissue. They noticed that although initial methionine quantities were only sufficient for the production of ethylene for a few hours, ethylene was being produced for months. Since no volatile sulfur was detected, they had concluded that the methionine pool had to be replenished during ethylene production. Indeed, the pathway plays an important role in plants by preventing the depletion of methionine pools during times of ethylene production. When 1-aminocyclopropane-1-carboxylate is siphoned off to produce ethylene, the methylthio group of S-methyl-5'-thioadenosine (MTA) is recycled to methionine via this pathway. Unlike in higher eukaryotes, where the recycling of MTA to methionine starts with phosphorolytic cleavage by EC 2.4.2.28, S-methyl-5′-thioadenosine phosphorylase to yield S-methyl-5-thio-α-D-ribose 1-phosphate, in most bacteria and plants this conversion is achieved by the action of two enzymes - EC 3.2.2.16, methylthioadenosine nucleosidase and EC 2.7.1.100, S-methyl-5-thioribose kinase, via the intermediate S-methyl-5-thio-D-ribose [PMID 8694776, 10574451] (see S-methyl-5'-thioadenosine degradation I). Once S-methyl-5-thio-α-D-ribose 1-phosphate is formed, it is recycled back to L-methionine in 6 steps, comprising an isomerase, a dehydratase, an enolase, a phosphatase, an oxygenase, and a transaminase. The last enzyme, a glutamine-dependent transaminase, produces the byproduct 2-oxoglutaramate, which is believed to be toxic. Thus an additional enzyme, an ω-amidase that converts the latter to 2-oxoglutarate, is also considered a part of the pathway [PMID 24837359]. A note about EC 1.13.11.54, acireductone dioxygenase [iron(II)-requiring] The reaction catalyzed by EC 1.13.11.54, acireductone dioxygenase [iron(II)-requiring], can occur non-enzymatically in the presence of air. It is yet unknown whether the non-enzymatic reaction occurs in vivo [PMID 7852397]. If the enzyme that usually catalyzes this reaction binds a Ni2+ instead of Fe2+, it catalyzes a different reaction (EC 1.13.11.53, acireductone dioxygenase (Ni2+-requiring)), forming a shunt of the methionine salvage pathway (see 3-methylthiopropanoate biosynthesis) [PMID 7852397, 9880484, 11371200]. While the purpose of this shunt is yet unknown, it has been suggested that it may provide a mechanism for regulating L-methionine levels in vivo [PMID 11371200].
